Kinase: CSNK2A1 (casein kinase 2 alpha 1)
Species: Canis lupus familiaris
Database: PhosphoSitePlus kinase-substrate dataset
Notation: residue and position, then seven residues on each side, with modifiable residues in lower case

Substrates (2):
- CAV1 (caveolin 1): S88 FDGIWKAsFTTFTVT in Caveolin (in vitro, human kinase)
- DNAJC1 (DnaJ heat shock protein family (Hsp40) member C1): S486 DISEQKEssDEESQK (in vitro, human kinase); S487 ISEQKEssDEESQKK (in vitro, human kinase)
